Organism: Homo sapiens
Source: UniProt family, subfamily

Members (6):
- TRPV1, TRPV2, TRPV3, TRPV4, TRPV5, TRPV6

Category: TrpV